Pathway figure: Pathway for migraine trigger
Paper: Gepants in Primary Care: A Targeted Approach to Acute and Preventive Treatment of Migraine. Maureen A. Moriarty, et al. Pain Ther. 2025 Jun 27;14(4). PMC12279633, F1

Caption: Pathway for migraine trigger. CGRP calcitonin gene-related peptide
